# Smooth endoplasmic reticulum membrane
Organism: Homo sapiens
Source: UniProt location, location

Members (5):
1. AQP8, PGRMC1, SLCO1B3-SLCO1B7, STX17, SVIP